MNXR200796: reaction in the MetaNetX namespace

Reaction: S-adenosyl-L-homocysteine + herquline C + H(+) = S-adenosyl-L-methionine + (1S,7R,8R,14S)-15,17-diazatetracyclo[12.2.2.1(3,7).1(8,12)]icosa-3(20),12(19)-diene-6,9-dione
Mass and charge balanced.
Compounds:
- S-adenosyl-L-homocysteine (MNXM1102167; chebi:57856), C14H20N6O5S, charge 0, SMILES NC1=NC=NC2=C1N=CN2[C@@H]1O[C@H](CSCC[C@H]([NH3+])C(=O)[O-])[C@@H](O)[C@H]1O
- herquline C (MNXM1410640; chebi:229730), C19H27N2O2, charge 1, SMILES CN1C[C@@H]2CC3=C[C@@H](C(=O)CC3)[C@H]3C=C(CCC3=O)C[C@H]1C[NH2+]2
- H(+) (MNXM1; mnx:PROTON), H, charge 1, SMILES [H+]
- S-adenosyl-L-methionine (MNXM1363767; chebi:59789), C15H23N6O5S, charge 1, SMILES C[S+](CC[C@H]([NH3+])C(=O)[O-])C[C@H]1O[C@@H](N2C=NC3=C2N=CN=C3N)[C@H](O)[C@@H]1O
- (1S,7R,8R,14S)-15,17-diazatetracyclo[12.2.2.1(3,7).1(8,12)]icosa-3(20),12(19)-diene-6,9-dione (MNXM748300; chebi:146146), C18H25N2O2, charge 1, SMILES O=C1CCC2=C[C@@H]1[C@H]1C=C(CCC1=O)C[C@H]1CN[C@H](C[NH2+]1)C2

The same reaction in each source database:
- Rhea 62952: (1S,7R,8R,14S)-15,17-diazatetracyclo[12.2.2.1(3,7).1(8,12)]icosa-3(20),12(19)-diene-6,9-dione + S-adenosyl-L-methionine = herquline C + S-adenosyl-L-homocysteine + H(+)
